Coenzyme A biosynthesis in Neisseria gonorrhoeae

Class: Cofactor biosynthesis

Sub-pathway: CoA from (R)-pantothenate
Step 5 of 5: Dephospho-CoA kinase, gene coaE, UniProt Q50962, EC 2.7.1.24
  3'-dephospho-CoA + ATP = ADP + CoA + H(+) [RHEA:18245]
  Location: Cytoplasm
  Function: Catalyzes the phosphorylation of the 3'-hydroxyl group of dephosphocoenzyme A to form coenzyme A.
  Evidence for the pathway: by sequence model
